MNXR183790: reaction in the MetaNetX namespace

Reaction: Reduced flavin (MNXM728242) + O2 (MNXM735438) + N-hydroxyhomomethionine (MNXM97578) = Flavin (MNXM729101) + N,N-dihydroxyhomomethionine (MNXM97576) + H2O (WATER)
Not balanced or not checked.
Compounds:
- Reduced flavin (MNXM728242; seedM:cpd21035), C12H11N4O2*, charge 0, SMILES [*]N1C2=CC(C)=C(C)C=C2NC2C(=O)NC(=O)N=C21
- O2 (MNXM735438; chebi:15379), O2, charge 0, SMILES O=O
- N-hydroxyhomomethionine (MNXM97578; metacycM:CPD-14043), C6H12NO3S, charge -1, SMILES CSCCC[C@H](NO)C(=O)[O-]
- Flavin (MNXM729101; seedM:cpd11630), C12H9N4O2*, charge 0, SMILES [*]N1C2=CC(C)=C(C)C=C2N=C2C(=O)NC(=O)N=C21
- N,N-dihydroxyhomomethionine (MNXM97576; metacycM:CPD-14046), C6H12NO4S, charge -1, SMILES CSCCC[C@@H](C(=O)[O-])N(O)O
- H2O (WATER; mnx:WATER), H2O, charge 0, SMILES [H]O[H]

The same reaction in each source database:
- ModelSEED rxn40992: O2 + Reduced flavin + N-hydroxyhomomethionine = H2O + H+ + Flavin + N,N-dihydroxyhomomethionine
